SLC6A11 (Homo sapiens): relations recorded in HumanCyc
Pathway Commons derived these pairs by rule from the database's reactions. Any PMIDs belong to those reactions, and may not test the pair.

SLC6A11 catalyses a step that follows the step catalysed by ATP1A1 [PMID 2387399, 2430951, 2477373, 2559024, 2838329, 7874447 and 17 more]; ATP1A2 [PMID 2387399, 2430951, 2477373, 2559024, 2838329, 7874447 and 17 more]; ATP1A3 [PMID 2387399, 2430951, 2477373, 2559024, 2838329, 7874447 and 17 more]; ATP1A4 [PMID 2387399, 2430951, 2477373, 2559024, 2838329, 7874447 and 17 more]; ATP1B1 [PMID 2387399, 2430951, 2477373, 2559024, 2838329, 7874447 and 17 more]; ATP1B2 [PMID 2387399, 2430951, 2477373, 2559024, 2838329, 7874447 and 17 more]; ATP1B3 [PMID 2387399, 2430951, 2477373, 2559024, 2838329, 7874447 and 17 more]; FXYD2 [PMID 2387399, 2430951, 2477373, 2559024, 2838329, 7874447 and 13 more]; NKAIN1; NKAIN2; NKAIN3; NKAIN4; SLC24A2 [PMID 9478004, 10484410, 10662833, 11294880, 12379639, 12719981 and 1 more]; SLC24A3 [PMID 9478004, 10484410, 10662833, 11294880, 12379639, 12719981 and 1 more]; SLC24A4; SLC24A5; SLC4A10 [PMID 2387399, 7874447, 10362779, 10973981, 12719981, 14722772 and 2 more]; SLC4A8 [PMID 2387399, 7874447, 10362779, 10973981, 11133997, 12719981 and 3 more]; SLC8A1; SLC8A2 [PMID 2484986, 12406570, 12719981].
SLC6A11 catalyses a step that precedes the step catalysed by ABAT [PMID 7851425]; ATP1A1 [PMID 2387399, 2430951, 2477373, 2559024, 2838329, 7874447 and 17 more]; ATP1A2 [PMID 2387399, 2430951, 2477373, 2559024, 2838329, 7874447 and 17 more]; ATP1A3 [PMID 2387399, 2430951, 2477373, 2559024, 2838329, 7874447 and 17 more]; ATP1A4 [PMID 2387399, 2430951, 2477373, 2559024, 2838329, 7874447 and 17 more]; ATP1B1 [PMID 2387399, 2430951, 2477373, 2559024, 2838329, 7874447 and 17 more]; ATP1B2 [PMID 2387399, 2430951, 2477373, 2559024, 2838329, 7874447 and 17 more]; ATP1B3 [PMID 2387399, 2430951, 2477373, 2559024, 2838329, 7874447 and 17 more]; CARNS1 [PMID 20097752]; CLCN6; FXYD2 [PMID 2387399, 2430951, 2477373, 2559024, 2838329, 7874447 and 13 more]; NKAIN1; NKAIN2; NKAIN3; NKAIN4; SLC24A2 [PMID 9478004, 10484410, 10662833, 11294880, 12379639, 12719981 and 1 more]; SLC24A3 [PMID 9478004, 10484410, 10662833, 11294880, 12379639, 12719981 and 1 more]; SLC24A4; SLC24A5 [PMID 2387399, 7874447, 7945388, 10973981, 12889669, 17502375 and 3 more]; SLC32A1 [PMID 2387399, 7874447, 10973981, 12719981, 12750892, 15383652 and 1 more]; SLC4A10 [PMID 2387399, 7874447, 10362779, 10973981, 12719981, 14722772 and 2 more]; SLC4A8 [PMID 2387399, 7874447, 10362779, 10973981, 11133997, 12719981 and 3 more]; SLC8A1; SLC8A2 [PMID 2484986, 12406570, 12719981].
SLC6A11 controls transport of the chemical chloride [PMID 2387399, 7874447, 10973981, 17502375]; gamma-aminobutyric acid zwitterion [PMID 2387399, 7874447, 10973981, 17502375]; sodium(1+) [PMID 2387399, 7874447, 7945388, 10973981, 12889669, 17502375].